Cell-Intrinsic Mechanisms of Platinum Resistance
Cell-intrinsic and tumor microenvironmental determinants of platinum resistance in epithelial ovarian cancer. Wutao Chen, et al. Discov Oncol. 2026 Dec;17(NA). PMC13043863, F1

Cell-Intrinsic Mechanisms of Platinum Resistance. Graphical overview of significant mechanisms contributing to platinum resistance in cancer cells. Key drug-related mechanisms include increased efflux via ABC transporters, reduced influx through CTR1 downregulation, and inactivation by GSH, MT, and GST. Enhanced DNA repair pathways also play a crucial role. Suppression of the pro-apoptotic proteins would promote cell survival while suppression of anti-apoptotic proteins would promote cell death. Cellular pathways, particularly Wnt, Notch, and Hedgehog, regulate cancer stem cell properties and EMT. Mitochondrial functions in mitophagy (CRL4) and apoptosis regulation (p53, p62, Phb1) are implicated in resistance. Metabolic reprogramming, including shifts in glucose, lipid, and amino acid metabolism, alters drug response. Epigenetic modifications, such as DNA methylation and histone alterations (regulated by DOT1L and hMOF), contribute to the development of resistance. [created with BioRender.com (https://biorender.com/)]

Automatic matches of the figure's words to Homo sapiens gene names (unchecked): BAX, BID, CTNNB1, PHB1, IFFO1, RIPK4, PTGER2, BIRC5, DOT1L
